Duffy binding protein
KEGG ortholog K13846
Symbol: PVDR, DBP

## Pathways
Malaria (map05144)

## References
Fang XD et al. Cloning of the Plasmodium vivax Duffy receptor. Mol Biochem Parasitol 44:125-32 (1991) PMID:1849231
